Possible Homo sapiens genes, matched automatically to the figure's text: FAS, FASN, PRKAA1, PRKAA2, PRKAB1, PRKAB2, PRKAG1, PRKAG2, PRKAG3, PPARGC1A, GJA1

Caption: Hypothetical mechanisms of LCA-conferred cardio-protection against obesity-related AF. Possible mechanism proposed in this study: HFD-induced imbalance between FAs uptake and expenditure causes lipid accumulation and lipotoxicity, which triggers a set of chain reactions, including oxidative stress, DNA damage, inflammation and insulin resistance, and finally contributing to atrial remodeling and greater propensity for AF. Promotion of FAO via LCA combats obesity-induced AF by reducing myocardial lipotoxicity, alleviating atrial remodeling, including left atrial dilatation, cardiac hypertrophy, gap junction remodeling and interstitial fibrosis. Mechanistically, LCA supplement amended lipid metabolism through AMPK-dependent pathway. STD, standard diet; HFD, high-fat diet; LCA, l-carnitine; FAO, fatty acids oxidation; AF, atrial fibrillation; AMPK, AMP-activated protein kinase; CD36, FAT; CPT1B, carnitine palmitoyltransferase-1B; p-, phoso-; PGC1α, peroxisome proliferator-activated receptor γ coactivator1α.
Paper: Enhancing Fatty Acids Oxidation via L-Carnitine Attenuates Obesity-Related Atrial Fibrillation and Structural Remodeling by Activating AMPK Signaling and Alleviating Cardiac Lipotoxicity. Yudi Zhang, et al. Front Pharmacol. 2021;12:771940. PMC8662783, F7
Pathway figure: Enhancing Fatty Acids Oxidation via L-Carnitine Attenuates Obesity-Related Atrial Fibrillation and Structural Remodeling by Activating AMPK Signaling and Alleviating Cardiac Lipotoxicity
